Automatic matches of the figure's words to Homo sapiens gene names (unchecked): GPR75, MT-CO1, LOX
Automatic matches of the figure's words to Mus musculus gene names (unchecked): tp, Gpr75, Lox

Caption: Overview of arachidonic acid metabolic pathways. Upon cellular stimulation, phospholipases catalyze the conversion of membrane phospholipids to AA. (1) The COX pathway, initiated by COX-1/2, leads to the production of PGs, PGI2, and TXs. (2) The LOX pathway generates HPETEs and HETEs, which further transform into various eicosanoids. (3) The CYP pathway catalyzes the conversion of AA into EETs and DHETs. These eicosanoids exert their biological effects by binding to GPRs. Created in BioRender. Ma, Y. (2025) https://BioRender.com/yruu09r. Abbreviations: AA, arachidonic acid; ALX, lipoxin A4 receptor; COX, cyclooxygenase; CysLT1R, cysteinyl leukotriene receptor 1; CYP, cytochrome P450; DHET, dihydroxyeicosatrienoic acid; DP, PGD2 receptor; EET, epoxyeicosatrienoic acid; EP, PGE2 receptor; EX, eoxin; FP, PGF2α receptor; GPR, G protein-coupled receptor; GPX, lutathione peroxidase; 5-HEDH, 5-hydroxyeicosanoid dehydrogenase; HETE, hydroxyeicosatetraenoic acid; HPETE, hydroperoxyeicosatetraenoic acid; HX, hepoxilin; IP, PGI2 receptor; LBT1/2, leukotriene B4 receptor 1/2; LT, leukotriene; LOX, lipoxygenase; LX, lipoxin; oxo-ETE, oxo-eicosatetraenoic acid; PG, prostaglandins; 15-PGDH, 15-hydroxyprostaglandin dehydrogenase; PGI2, prostacyclin; sEH, soluble epoxide hydrolase; TrX, trioxillin; TX, thromboxane; TP, TXA2 receptor
Paper: Arachidonic acid metabolism in metabolic dysfunction–associated steatotic liver disease and liver fibrosis. Yufang Ma, et al. Hepatol Commun. 2025 Sep;9(9). PMC12401274, F1
Pathway figure: Arachidonic acid metabolic pathways
